Reaction: NADPH + O2 + Indole-3-acetaldoxime <-> 2 H2O + NADP+ + Hydroxy(1H-indol-3-yl)acetonitrile (SABIO-RK)

Prunus mume: phenylacetaldehyde oxime monooxygenase (EC 1.14.14.44), CYP71AN24 (A0A068Q609). Source: Identification and characterization of CYP79D16 and CYP71AN24 catalyzing the first and second steps in L-phenylalanine- derived cyanogenic glycoside biosynthesis in the Japanese apricot, Prunus mume Sieb. et Zucc (PMID 25015725).
  Indole-3-acetaldoxime + O2 + NADPH => NADP+ + H2O + Hydroxy(1H-indol-3-yl)acetonitrile